Fatty Acid Biosynthesis (SMP0448815)

Organism: Escherichia coli E24377A
Category: Metabolite Pathway / Metabolic

Description
The fatty acid biosynthesis starts from acetyl-CoA reacting either with a holo-[acp] through a 3-oxoacyl-[acp] synthase 3 resulting in an acetyl-[acp] or react with hydrogen carbonate through an ATP driven acetyl-CoA carboxylase resulting in a malonyl-CoA. Malonyl-CoA reacts with a holo-acp] through a malonyl-CoA-ACP transacylase resulting in a malonyl-[acp]. This compound can react with a KASI protein resulting in an acetyl-[acp]. A malonyl-[acp] can also react with an acetyl-[acp] through KASI and KASII or with acetyl-CoA through a beta-ketoacyl-ACP synthase to produce an acetoacetyl-[acp]. An acetoacetyl-[acp] is also known as a 3-oxoacyl-[acp]. A 3-oxoacyl-[acp] is reduced through a NDPH mediated 3-oxoacyl-[acp] reductase resulting in a (3R)-3-hydroxyacyl-[acp] (R3 hydroxydecanoyl-[acp]) which can either join the fatty acid metabolism, be dehydrated by an 3R-hydroxymyristoyl-[acp] dehydratase to produce a trans-2-enoyl-[acp] or be dehydrated by a hydroxydecanoyl-[acp] to produce a trans-delta2 decenoyl-[acp]. Trans-2-enoyl-[acp] is reduced by a NADH driven enoyl-[acp] reductase resulting in a 2,3,4-saturated fatty acyl-[acp]. This product then reacts with malonyl-[acp] through KASI and KASII resulting in a holo-acyl carrier protein and a 3- oxoacyl-[acp]. Trans-delta2 decenoyl-[acp] reacts with a 3-hydroxydecanoyl-[acp] dehydrase producing a cis-delta 3-decenoyl-ACP. This product then reacts with KASI to produce a 3-oxo-cis-delta5-dodecenoyl-[acp], which in turn is reduced by a NADPH driven 3-oxoacyl-[acp] resulting in a 3R-hydroxy cis delta5-dodecenoyl-acp. This product is dehydrated by a (3R)-hydroxymyristoyl-[acp] dehydratase resulting in a trans-delta 3- cis-delta 5-dodecenoyl-[acp] which in turn is reduced by a NADH driven enoyl-[acp] reductase resulting in a cis-delta5-dodecenoyl-acp which becomes a metabolite of fatty acid metabolism

Proteins
Pyruvate dehydrogenase

Genes in the diagram
accA, accD, accC, accB, fabD, fabH, fabZ, fabI, fabA, fabB, fabG

Compounds and other labels in the diagram
(3R)-3-Hydroxyacyl-[acyl-carrier protein] ; 2,3,4-saturated fatty acyl-[acp] ; 3-oxo-cis-Δ5-dodecenoyl-[acp] ; 3-Oxoacyl-[acyl-carrier protein]; a (3R)-hydroxy cis Δ5-dodecenoyl-[acp]; acetoacetyl-[acp]; Acetyl-CoA; Adenosine diphosphate; Adenosine triphosphate; a holo-[acyl-carrier protein]; a malonyl-[acp]; an (R)-3-hydroxydecanoyl-[acp] ; an acetyl-[acp]; a trans-Δ2-decenoyl-[acp] ; Carbon dioxide; cis-Δ3-decenoyl-ACP; cis-Δ5-dodecenoyl-[acp] ; Coenzyme A; Fatty acid; Hydrogen carbonate; Hydrogen Ion; Malonyl-CoA; NAD; NADH; NAD  H+; NADP; NADPH; Phosphate; trans-2-enoyl-[acyl-carrier protein]; trans-Δ3-cis-Δ5-dodecenoyl-[acp]; Water

References
PMID 1355089, PMID 9339543, PMID 9278503, PMID 3040739, PMID 3040734, PMID 9205837, PMID 1682920, PMID 1370469, PMID 2660106, PMID 2575489, PMID 1339356, PMID 1314802, PMID 7700236, PMID 3076376, PMID 7768872, PMID 3549687, PMID 9013860, PMID 3277952